allyl cyanide
Mus musculus, Comparative Toxicogenomics Database, MeSH C015660

Interactions in context:
- [Acetone results in increased expression of CYP2E1 protein] which results in increased susceptibility to allyl cyanide (PMID 18990727)
- CYP2E1 protein results in increased susceptibility to allyl cyanide (PMID 22051853)
